Regulon: CcmR regulon
Species: Synechocystis sp. PCC 6803
Database: RegPrecise 3
Biological process: Carbon dioxide fixation
Regulator family: LysR
Regulator locus tag: sll0030, sll1594
Regulog: CcmR - Cyanobacteria
Regulator type: Transcription factor
Regulation mode: repressor
Size: 31 genes in 8 operons
Method: comparative genomics reconstruction; positions are relative to the first gene's start codon

Regulated operons:
Operon mnhC-mnhD-mnhC-mnhD-mnhE-mnhF-mnhG-slr2011-mnhB
  Site: ATAGAATCTATGCAAT at -125 (score 3.8)
  mnhC (slr2006): Na/H antiporter, subunit C
  mnhD (slr2007): Na/H antiporter, subunit D
  mnhC (slr2008): Na/H antiporter, subunit C
  mnhD (slr2009): Na/H antiporter, subunit D
  mnhE (slr2010): Predicted Na/H antiporter, subunit E
  mnhF (ssr3409): Na/H antiporter, subunit F
  mnhG (ssr3410): Na/H antiporter, subunit G
  slr2011: Predicted subunit of the Na/H antiporter
  mnhB (slr2012): Na/H antiporter, subunit B
Operon bicA
  Sites: CTAGAATATTCTCTAT at -76 (score 4.4); ATAGACTAAAGACTAT at -45 (score 5.3)
  bicA (sll0834): Bicarbonate transporter
Operon mnhD-mnhC-mnhD-mnhE-mnhF-mnhG-slr2011-mnhB
  Site: ATTGTGATTGGTCTAT at -107 (score 4.3)
  mnhD (slr2007): Na/H antiporter, subunit D
  mnhC (slr2008): Na/H antiporter, subunit C
  mnhD (slr2009): Na/H antiporter, subunit D
  mnhE (slr2010): Predicted Na/H antiporter, subunit E
  mnhF (ssr3409): Na/H antiporter, subunit F
  mnhG (ssr3410): Na/H antiporter, subunit G
  slr2011: Predicted subunit of the Na/H antiporter
  mnhB (slr2012): Na/H antiporter, subunit B
Operon cmpA-cmpB-porB-cmpC-cmpD
  Site: TTGGATATTTATCTAT at -208 (score 4.5)
  cmpA (slr0040): Bicarbontate ABC transporter, substrate-binding protein
  cmpB (slr0041): Bicarbontate ABC transporter, permease protein
  porB (slr0042): Low-CO2 inducible, outer membrane bicarbonate porin
  cmpC (slr0043): Bicarbontate ABC transporter, ATP-binding protein 1
  cmpD (slr0044): Bicarbontate ABC transporter, ATP-binding protein 2
Operon glpX
  Site: ATAGACTTTTGACTAT at -71 (score 5.6)
  glpX (slr2094): Fructose-1,6-bisphosphatase II
Operon sbtA-sbtB
  Sites: ATAGACTTTAGCTTAT at -182 (score 4.7); ATAGACAAGAGTCTAT at -136 (score 5)
  sbtA (slr1512): High-affinity, low-flux sodium dependent bicarbonate transporter
  sbtB (slr1513): Predicted membrane protein
Operon ndhF3-ndhD3-cupA-cupS
  Site: ATTGTCGCTTGACTAT at -204 (score 3.9)
  ndhF3 (sll1732): NADH dehydrogenase subunit F
  ndhD3 (sll1733): NADH dehydrogenase subunit D
  cupA (sll1734): CO2 uptake protein
  cupS (sll1735): CO2 uptake transporter, small subunit
Operon ccmR
  Sites: ATTGGCTTTATTCTAT at -240 (score 4.7); ATAGCCATAGGTCTAT at -179 (score 4.8)
  ccmR (sll1594): Carbon assimilation transcriptional regulator, LysR family
